Pathway figure: The EGF Receptor Ligand Amphiregulin Controls Cell Division via FoxM1
Paper: The EGF Receptor Ligand Amphiregulin Controls Cell Division via FoxM1. Stefan W. Stoll, et al. Oncogene. ;35(16):2075-2086. PMC4788585, F8
Text mining of the figure suggests these Homo sapiens genes: AREG, EGFR, CCND1, FOXM1

Caption: Proteolytic cleavage of the membrane-bound AREG precursor (proAREG) results in the release of soluble AREG that binds and activates EGFR ultimately promoting G1/S progression via pathways that involve classical MEK/ERK signaling, cyclin D1 phosphorylation of Rb and activation of E2F family transcription factors. A second, as yet not completely characterized intracellular pathway, possibly involving the proAREG cytoplasmic domain, supports a separate FoxM1-dependent program necessary for G2/M transition and cytokinesis.
